L-Alanyl-AmbB (cpd36289) in ModelSEED biochemistry

formula C17H32N4O9PR2S, charge 1; SMILES *[NH2+][C@@H](COP(=O)([O-])OCC(C)(C)[C@@H](O)C(=O)NCCC(=O)NCCSC(=O)[C@H](C)[NH3+])C(*)=O

Synonyms: L-alanyl-[AmbB non-ribosomal peptide synthase]

MetaCyc L-Alanyl-AmbB

Consumed in:
- L-Alanyl-AmbB <=> (nothing) (rxn41870)
- L-Alanyl-AmbB + L-glutamyl-AmbE <=> H+ + ACP (rxn42511)